Factor-IX (cpd27043) in ModelSEED biochemistry

Synonyms: Christmas factor; a factor IX

MetaCyc Factor-IX

Consumed in:
- Factor-IX <=> Factor-IXa (rxn18091, EC 3.4.21.27)
- H2O + Factor-IX <=> Factor-IXa (rxn45116, EC 3.4.21.27)